Proposed model of Cr(VI)-induced carcinogenesis
Reactive oxygen species mediate Cr(VI)-induced carcinogenesis through PI3K/AKT-dependent activation of GSK-3 β/β-catenin signaling. Young-Ok Son, et al. Toxicol Appl Pharmacol. ;271(2):239-248. PMC3742697, Fig. 8

Proposed model of Cr(VI)-induced carcinogenesis. Chronic expose of BEAS-2B cells to Cr(VI) increases ROS levels, which activates PI3K/AKT signaling, leading to phosphorylation of GSK-3β. Phosphorylated GSK-3β dephosphorylates β-catenin and induces its translocation into the nucleus, which results in the expression of target genes such as c-myc, COX-2, HIF-1α, MMPs, and VEGF. The inhibition of apoptosis or autophagy through the PI3K/AKT-mediated Bcl-2/Bcl-xL or mTOR pathway also enhances carcinogenesis in Cr(VI)-exposed BEAS-2B cells.

Possible Homo sapiens genes, matched automatically to the figure's text: GSK3B, MTOR, CTNNB1, LEP
